# transformation/transcription domain-associated protein
KEGG ortholog K08874
Symbol: TRRAP

Pathways:
* ATP-dependent chromatin remodeling (map03082)
* Human T-cell leukemia virus 1 infection (map05166)

Diseases:
* Deafness, autosomal dominant (H00604)
* Neurodevelopmental disorder with histone modification defect (H02803)
* Developmental delay with or without dysmorphic facies and autism (H03144)

Functional classification:
* KEGG Orthology (KO) > Brite Hierarchies > Protein families: metabolism > Protein kinases
* KEGG Orthology (KO) > Brite Hierarchies > Protein families: genetic information processing > Transcription machinery
* KEGG Orthology (KO) > Brite Hierarchies > Protein families: genetic information processing > Chromosome and associated proteins
* Protein kinases > Serine/threonine kinases: Other > PIKK family [OT]
* Transcription machinery > Eukaryotic type > RNA polymerase II system > Coactivators > SAGA/TFTC/STAGA complex
* Chromosome and associated proteins > Eukaryotic type > Histone modification proteins > HAT complexes > PCAF complex
* Chromosome and associated proteins > Eukaryotic type > Histone modification proteins > HAT complexes > STAGA complex
* Chromosome and associated proteins > Eukaryotic type > Histone modification proteins > HAT complexes > TFTC complex
* Chromosome and associated proteins > Eukaryotic type > Histone modification proteins > HAT complexes > TIP60 complex
* Chromosome and associated proteins > Eukaryotic type > Histone modification proteins > HAT complexes > SAGA complex
* Chromosome and associated proteins > Eukaryotic type > Histone modification proteins > HAT complexes > SLIK complex
* Chromosome and associated proteins > Eukaryotic type > Histone modification proteins > HAT complexes > NuA4 complex
* Chromosome and associated proteins > Eukaryotic type > Chromatin remodeling factors > ASTRA complex

Genes in model organisms:
* Homo sapiens (human): TRRAP
* Mus musculus (house mouse): Trrap
* Drosophila melanogaster (fruit fly): Nipped-A
* Caenorhabditis elegans (nematode): trr-1
* Saccharomyces cerevisiae (budding yeast): TRA1
* Arabidopsis thaliana (thale cress): AT2G17930, AT4G36080
* Rattus norvegicus (rat): Trrap
* Danio rerio (zebrafish): trrap
* Schizosaccharomyces pombe (fission yeast): tra1, tra2
* Oryza sativa japonica (Japanese rice): 9270052

References:
* Murr R et al. Orchestration of chromatin-based processes: mind the TRRAP. Oncogene 26:5358-72 (2007) doi:10.1038/sj.onc.1210605
* Grant PA et al. Expanded lysine acetylation specificity of Gcn5 in native complexes. J Biol Chem 274:5895-900 (1999) doi:10.1074/jbc.274.9.5895
* McMahon SB et al. The novel ATM-related protein TRRAP is an essential cofactor for the c-Myc and E2F oncoproteins. Cell 94:363-74 (1998) PMID:9708738
